Target: aurora kinase C
Class: enzyme
Family: Aurora kinase (Aur) family
Genes: human AURKC; mouse Aurkc; rat Aurkc

Ligands:
AMG-900 (inhibitor, inhibition, family selective; pIC50 9.0; human; PMID 20935223)
BI-847325 (inhibitor, inhibition; pIC50 7.8; human; PMID 27496137)
GSK1070916 (inhibitor, inhibition, selective; pKi 8.8; human; PMID 20420387)
MK-5108 (inhibitor, inhibition; pIC50 7.9; human; PMID 20053775)
SU6656 (inhibitor, inhibition; pIC50 7.8; human; PMID 17850214)
compound 38 [PMID: 20817473] (inhibitor, inhibition; pIC50 7.2; human; PMID 20817473)
danusertib (inhibitor, inhibition; pIC50 7.2; human; PMID 17125279)
ilorasertib (inhibitor, inhibition; pIC50 9.0; human; PMID 22935731)
tozasertib (inhibitor, inhibition, family selective; pKi 8.3; human; PMID 14981513)